An enzyme

Name of this enzyme: Transferred to 7.2.4.5
EC 4.1.1.70
Class: Lyases > Carbon-carbon lyases > Carboxy-lyases

Comment:
* Transferred entry: glutaconyl-CoA decarboxylase. Now EC 7.2.4.5, glutaconyl-CoA decarboxylase

History:
* EC 4.1.1.70 created 1986, modified 2003, deleted 2019
